MNXR201229: reaction in the MetaNetX namespace

Reaction: (omega-1)-methyl-3-oxo-fatty acyl-CoA + NADPH = (omega-1)-methyl-(3R)-hydroxy-fatty acyl-CoA + NADP(+)
Not balanced or not checked.

The same reaction in each source database:
- Rhea 69216: (omega-1)-methyl-(3R)-hydroxy-fatty acyl-CoA + NADP(+) = (omega-1)-methyl-3-oxo-fatty acyl-CoA + NADPH + H(+)
